Reaction: 2 alpha-D-mannopyranose + Mannosyl3-N-acetyl-glucosamine2-R = N(4)-{beta-D-GlcNAc-(1->2)-alpha-D-Man-(1->3)-[alpha-D-Man-(1->3)-[alpha-D-Man-(1->6)]-alpha-D-Man-(1->6)]-beta-D-Man-(1->4)-beta-D-GlcNAc-(1->4)-beta-D-GlcNAc}-L-Asn residue + 2 H2O
Not balanced or not checked.
Compounds:
- alpha-D-mannopyranose (MNXM1364106; chebi:28729), C6H12O6, charge 0, SMILES OC[C@H]1O[C@H](O)[C@@H](O)[C@@H](O)[C@@H]1O
- Mannosyl3-N-acetyl-glucosamine2-R (MNXM531681; seedM:cpd27492), C20H34NO16*, charge 0, SMILES [*]O[C@@H]1O[C@H](CO[C@H]2O[C@H](CO)C(O)C(O)[C@@H]2O)[C@@H](O)[C@H](O[C@@H]2O[C@H](CO)[C@@H](O)[C@H](O)[C@H]2NC(C)=O)[C@@H]1O
- N(4)-{beta-D-GlcNAc-(1->2)-alpha-D-Man-(1->3)-[alpha-D-Man-(1->3)-[alpha-D-Man-(1->6)]-alpha-D-Man-(1->6)]-beta-D-Man-(1->4)-beta-D-GlcNAc-(1->4)-beta-D-GlcNAc}-L-Asn residue (MNXM728413; chebi:60625), C58H95N5O42*2, charge 0, SMILES [*]N[C@@H](CC(=O)N[C@@H]1O[C@H](CO)[C@@H](O[C@@H]2O[C@H](CO)[C@@H](O[C@@H]3O[C@H](CO[C@H]4O[C@H](CO[C@H]5O[C@H](CO)[C@@H](O)[C@H](O)[C@@H]5O)[C@@H](O)[C@H](O[C@H]5O[C@H](CO)[C@@H](O)[C@H](O)[C@@H]5O)[C@@H]4O)[C@@H](O)[C@H](O[C@H]4O[C@H](CO)[C@@H](O)[C@H](O)[C@@H]4O[C@@H]4O[C@H](CO)[C@@H](O)[C@H](O)[C@H]4NC(C)=O)[C@@H]3O)[C@H](O)[C@H]2NC(C)=O)[C@H](O)[C@H]1NC(C)=O)C([*])=O
- H2O (WATER; mnx:WATER), H2O, charge 0, SMILES [H]O[H]

The same reaction in each source database:
- ModelSEED: 2 H2O + Mannosyl5-N-acetyl-glucosamine2-R = 2 alpha-D-Mannose + Mannosyl3-N-acetyl-glucosamine2-R

Names: 1,3(1,6)-alpha-D-mannosidase; (1->3)-(1->6)-mannosyl-oligosaccharide alpha-D-mannohydrolase; 1,3-(1,6-)mannosyl-oligosaccharide alpha-D-mannohydrolase; 3.2.1.114-RXN.c; GlcNAc transferase I-dependent alpha1,3[alpha1,6]mannosidase; ManII; Mannosidase II; alpha-D-mannosidase II; alpha-mannosidase II; alpha1-3,6-mannosidase; exo-1,3-1,6-alpha-mannosidase; mannosidase II; mannosyl-oligosaccharide 1,3-1,6-alpha-mannosidase; 3.2.1.114-RXN.g
EC numbers: 3.2.1.114 (mannosyl-oligosaccharide 1,3-1,6-alpha-mannosidase)
Source identifiers: ModelSEED rxn17902, ModelSEED rxn27553
MetaNetX MNXR174316
